Organism: Homo sapiens
Source: TRRUST v2
Content: regulatory links found by sentence-based text mining and checked by hand

Activated targets (1):
- OLR1 (oxidized low density lipoprotein receptor 1): PMID 20881612

Transcription factor: HR (HR lysine demethylase and nuclear receptor corepressor)
